Reaction: N-Acetyl-D-glucosamine <-> N-Acetyl-D-mannosamine (SABIO-RK)

Homo sapiens: N-acylglucosamine 2-epimerase (EC 5.1.3.8).
  - N-Acetyl-D-glucosamine => N-Acetyl-D-mannosamine; rate law Michaelis-Menten; recombinant; pH 7.5, 37 °C; Km(N-Acetyl-D-glucosamine) 0.0213 M, concentration(ATP) 0.005 M, Vmax 7.517e-05 katal g^-1
  - N-Acetyl-D-mannosamine => N-Acetyl-D-glucosamine; rate law Michaelis-Menten; recombinant; pH 7.5, 37 °C; specific enz. activity 6.167e-06 katal g^-1, concentration(N-Acetyl-D-mannosamine) 0 to 0.05 M, Vmax 0.0005967 katal g^-1, Km(N-Acetyl-D-mannosamine) 0.0128 M, concentration(ATP) 0.005 M
  - N-Acetyl-D-mannosamine => N-Acetyl-D-glucosamine; rate law Michaelis-Menten; recombinant; pH 7.5, 37 °C; Activation constant(ATP) 0.00013 M, concentration(ATP) 0 to 0.005 M, Vmax 0.0005967 katal g^-1, concentration(N-Acetyl-D-mannosamine) 0.05 M